Fbxo5 (MGI:MGI:1914391)
Organism: Mus musculus
Type: Gene Ontology causal activity model

Annotated activities:
- Fbxo5 acts causally upstream of or within negative regulation of meiotic nuclear division [direct assay: PMID 15526037]
- Fbxo5 acts causally upstream of or within negative regulation of ubiquitin-protein transferase activity (happens during meiotic cell cycle phase) [sequence orthology: PMID 17190794]
- Fbxo5 acts causally upstream of or within spindle assembly (occurs in oocyte) [direct assay: PMID 17190794]
- Fbxo5 acts causally upstream of or within spindle assembly involved in female meiosis I (occurs in oocyte) [direct assay: PMID 17190794]
- Fbxo5 acts causally upstream of or within regulation of meiotic nuclear division [direct assay: PMID 17190794]
- Fbxo5 acts causally upstream of or within microtubule polymerization (occurs in oocyte) [direct assay: PMID 17190794]
- Fbxo5 acts causally upstream of or within vesicle organization (occurs in oocyte) [direct assay: PMID 17190794]
- Fbxo5 acts causally upstream of or within oocyte maturation [mutant phenotype: PMID 15526037]
- Fbxo5 acts causally upstream of or within positive regulation of meiosis I [sequence orthology: PMID 17190794]
- Fbxo5 has protein binding; input Rps6ka2 [physical interaction: PMID 15526037]
- Fbxo5 has protein binding; input Cdc20 [physical interaction: PMID 15526037]
Other statements:
- Fbxo5 (located in cytoplasm) [direct assay: PMID 15526037]